Pathway: UDP-N-acetyl-alpha-D-glucosamine biosynthesis
Organism: Streptococcus suis (strain 98HAH33)

Class: Nucleotide-sugar biosynthesis

Sub-pathway: N-acetyl-alpha-D-glucosamine 1-phosphate from alpha-D-glucosamine 6-phosphate (route II)
Step 2 of 2: Bifunctional protein GlmU, gene glmU (SSU98_1594), UniProt A4W313, EC 2.7.7.23, 2.3.1.157
  alpha-D-glucosamine 1-phosphate + acetyl-CoA = N-acetyl-alpha-D-glucosamine 1-phosphate + CoA + H(+) [RHEA:13725]
  N-acetyl-alpha-D-glucosamine 1-phosphate + UTP + H(+) = UDP-N-acetyl-alpha-D-glucosamine + diphosphate [RHEA:13509]
  Cofactors: Mg(2+)
  Location: Cytoplasm
  Evidence for the pathway: by sequence model

Sub-pathway: UDP-N-acetyl-alpha-D-glucosamine from N-acetyl-alpha-D-glucosamine 1-phosphate
Step 1 of 1: Bifunctional protein GlmU, gene glmU (SSU98_1594), UniProt A4W313, EC 2.7.7.23, 2.3.1.157
  alpha-D-glucosamine 1-phosphate + acetyl-CoA = N-acetyl-alpha-D-glucosamine 1-phosphate + CoA + H(+) [RHEA:13725]
  N-acetyl-alpha-D-glucosamine 1-phosphate + UTP + H(+) = UDP-N-acetyl-alpha-D-glucosamine + diphosphate [RHEA:13509]
  Cofactors: Mg(2+)
  Location: Cytoplasm
  Evidence for the pathway: by sequence model
